MNXR122471: cobalt-precorrin-5B (C(1))-methyltransferase

Reaction: S-adenosyl-L-homocysteine (MNXM1102167) + Cobalt-precorrin 6 (MNXM736810) = S-adenosyl-L-methionine (MNXM1363767) + cobalt-precorrin-5B (MNXM736808)
Mass and charge balanced.
Compounds:
- S-adenosyl-L-homocysteine (MNXM1102167; chebi:57856), C14H20N6O5S, charge 0, SMILES NC1=NC=NC2=C1N=CN2[C@@H]1O[C@H](CSCC[C@H]([NH3+])C(=O)[O-])[C@@H](O)[C@H]1O
- Cobalt-precorrin 6 (MNXM736810; seedM:cpd08372), C44H45CoN4O16, charge -7, SMILES C[C@]1(CC(=O)[O-])C(CCC(=O)[O-])=C2C[C@@]3(C)C(=CC(=O)[O-])C(CCC(=O)[O-])=C4CC5=[N+]6C(=C(CC(=O)[O-])[C@@]5(C)CCC(=O)[O-])[C@]5(C)N7C(=CC1=[N+]2[Co-2]76[NH+]43)[C@@H](CCC(=O)[O-])[C@]5(C)CC(=O)[O-]
- S-adenosyl-L-methionine (MNXM1363767; chebi:59789), C15H23N6O5S, charge 1, SMILES C[S+](CC[C@H]([NH3+])C(=O)[O-])C[C@H]1O[C@@H](N2C=NC3=C2N=CN=C3N)[C@H](O)[C@@H]1O
- cobalt-precorrin-5B (MNXM736808; metacycM:CPD-9047), C43H42CoN4O16, charge -8, SMILES C[C@]1(CC(=O)[O-])C(CCC(=O)[O-])=C2C[C@@]3(C)C(CC(=O)[O-])=C(CCC(=O)[O-])C4=CC5=[N+]6C(=C7N8C(=CC1=[N+]2[Co-2]86N43)[C@@H](CCC(=O)[O-])[C@]7(C)CC(=O)[O-])[C@H](CC(=O)[O-])[C@@]5(C)CCC(=O)[O-]
EC numbers: 2.1.1.195 (cobalt-precorrin-5B (C(1))-methyltransferase)

The same reaction in each source database:
- MetaCyc RXN-8764: S-adenosyl-L-methionine + cobalt-precorrin-5B => cobalt-precorrin-6A + S-adenosyl-L-homocysteine
